SRRM1 (Homo sapiens): relations recorded in PhosphoSitePlus

SRRM1 has its phosphorylation controlled by MTOR [PMID 15302935, 16674116, 17081983, 17446864, 19651622, 20068230 and 25 more].